Reaction: 4-(1-D-Ribitylamino)-5-amino-2,6-dihydroxypyrimidine + (3S)-3,4-Dihydroxy-2-butanone 4-phosphate <-> Phosphate + 6,7-Dimethyl-8-(1-D-ribityl)lumazine (SABIO-RK)

Bacillus subtilis: riboflavin synthase (EC 2.5.1.9).
  - (3S)-3,4-Dihydroxy-2-butanone 4-phosphate + 4-(1-D-Ribitylamino)-5-amino-2,6-dihydroxypyrimidine => 6,7-Dimethyl-8-(1-D-ribityl)lumazine + Phosphate; rate law Michaelis-Menten; pH 7, 37 °C; Km((3S)-3,4-Dihydroxy-2-butanone 4-phosphate) 0.000108 M, concentration(4-(1-D-Ribitylamino)-5-amino-2,6-dihydroxypyrimidine) 0.001 M, concentration((3S)-3,4-Dihydroxy-2-butanone 4-phosphate) 1e-05 to 0.0003 M
  - 4-(1-D-Ribitylamino)-5-amino-2,6-dihydroxypyrimidine + (3S)-3,4-Dihydroxy-2-butanone 4-phosphate => Phosphate + 6,7-Dimethyl-8-(1-D-ribityl)lumazine; rate law Michaelis-Menten; recombinant; pH 7, 37 °C; concentration((3S)-3,4-Dihydroxy-2-butanone 4-phosphate) 4e-05 to 0.0003 M, Km((3S)-3,4-Dihydroxy-2-butanone 4-phosphate) 5.9e-05 M, concentration(4-(1-D-Ribitylamino)-5-amino-2,6-dihydroxypyrimidine) 0.001 M, Vmax 4.639e-06 mol s^-1 g^-1
  - 4-(1-D-Ribitylamino)-5-amino-2,6-dihydroxypyrimidine + (3S)-3,4-Dihydroxy-2-butanone 4-phosphate => 6,7-Dimethyl-8-(1-D-ribityl)lumazine + Phosphate; pH 7, 37 °C; concentration(4-(1-D-Ribitylamino)-5-amino-2,6-dihydroxypyrimidine) 0.001 M, Ki(Pyrimido(5,4-g)pteridine) 0.013 M, concentration((3S)-3,4-Dihydroxy-2-butanone 4-phosphate) 0.001 M
Bacillus subtilis: riboflavin synthase (EC 2.5.1.9), ribH (P11998). Source: Biosynthesis of riboflavin. Studies on the reaction mechanism of 6,7-dimethyl-8-ribityllumazine synthase (PMID 7893702).
  - (3S)-3,4-Dihydroxy-2-butanone 4-phosphate + 4-(1-D-Ribitylamino)-5-amino-2,6-dihydroxypyrimidine => Phosphate + 6,7-Dimethyl-8-(1-D-ribityl)lumazine; rate law Michaelis-Menten; pH 7, 37 °C; Km(4-(1-D-Ribitylamino)-5-amino-2,6-dihydroxypyrimidine) 5e-06 M, Vmax 3.333e-06 mol s^-1 g^-1, concentration(4-(1-D-Ribitylamino)-5-amino-2,6-dihydroxypyrimidine) 0 to 0.0001 M, concentration((3S)-3,4-Dihydroxy-2-butanone 4-phosphate) 4e-05 to 0.0003 M, Km((3S)-3,4-Dihydroxy-2-butanone 4-phosphate) 0.00013 M